Possible Homo sapiens genes, matched automatically to the figure's text: CXCL12, IDO1, HDAC3, AHR, ARNT, CXCR4, NCOR1

Caption: Proposed pathway of kynurenine effects on BMSCs. Aging upregulates activity of IDO1 which converts tryptophan to kynurenine. Kynurenine is then taken up by BMSCs and binds to cytoplasmic AhR. Upon binding, ligand-bound AhR is transported into the nucleus where it forms a complex with Aryl hydrocarbon receptor nuclear translocator (ARNT). The newly formed complex acts as a transcription factor and downregulates Hdac3 and CXCL12 transcription while upregulating miR-29b-1-5p. Hence, the overall effect of kynurenine and AhR complex is shifting from osteogenic to adipogenic differentiation in BMSCs. CXCL12 acts via a feedback regulation mechanism to downregulate IDO1 and AhR mRNA levels, while miR-29b-1-5p upregulates AhR mRNA level.
Paper: Age-related increase of kynurenine enhances miR29b-1-5p to decrease both CXCL12 signaling and the epigenetic enzyme Hdac3 in bone marrow stromal cells. Ahmed M. Elmansi, et al. Bone Rep. 2020 Jun;12:100270. PMC7210406, F7
Pathway figure: Proposed pathway of kynurenine effects on BMSCs
